Organism: Pseudomonas aeruginosa PAO1
General function: Involved in carboxy-lyase activity
Specific function: L-ornithine = putrescine + CO(2)

Metabolites
Carbon dioxide; Ethylenediamine; Hydrogen ion; L-Ornithine; Ornithine; Putrescine

Gene Ontology
Component: cell part; cytoplasm; intracellular part
Function: binding; carbon-carbon lyase activity; carboxy-lyase activity; catalytic activity; cofactor binding; lyase activity; pyridoxal phosphate binding
Process: cellular amino acid and derivative metabolic process; cellular amino acid metabolic process; cellular metabolic process; metabolic process

Protein: Ornithine decarboxylase, constitutive (speC, PA4519)